Organism: Homo sapiens

Regulation collected from pathway and interaction resources:
1. [this gene product] ([this gene product]) activates [this gene product] [BioGRID, DIP, HINT, HPRD, HPRD-phos, InnateDB, IntAct, Kinexus, Lit-BM-17, NetPath, PhosphoSite, SIGNOR, dbPTM, iPTMnet, phosphoELM; PMID 11920685, 17937911, 19805025, 11336675, 12624112, 14761963, 16142216, 16316999, 17541429, 21771788, 23147077, 23776076, 25633196, 28242696, 28291695, 28337323, 29348070, 30024858, 31710475, 32292554, 32738982, 38536085, 9743501, 10411906, 15755722, 18083107, 18669648, 11416155, 11689443, 17724081, 20213747, 25098452, 10688666, 21738216, 9564042, 14688258, 15094778, 15782121, 16648474, 17671211, 19004820, 19287004, 19590015, 19920149, 19935702, 23608533, 24985705, 27514745, 28888991, 33399853, 17210579, 18948261, 19369195]
2. TXN (Thioredoxin) inhibits [this gene product] [BioGRID, HINT, HPRD, InnateDB, IntAct, KEGG-MEDICUS, Lit-BM-17, NetPath, SPIKE, Wang; PMID 15696199, 30186746, 34837535, 12089063, 12244106, 17724081, 19805025, 19880523, 21771788, 22095282, 9564042, 12077134, 10843682, 11689443, 17331951, 19018770, 20385180, 23291592, 25098452]
3. TRAF2 (TNF receptor-associated factor 2) activates (majority of sources) or inhibits [this gene product] [ACSN, BioGRID, Cui2007, DIP, HINT, HPRD, InnateDB, IntAct, KEGG, KEGG-MEDICUS, NetPath, SIGNOR, SPIKE, Wang; PMID 15310755, 18292600, 9774977, 17015619, 19805025, 16636664, 17700517, 22095282, 10523862, 10688666, 17724081, 16713569]
4. DAXX (Death domain-associated protein 6) activates [this gene product] [BioGRID, Cui2007, HINT, HPRD, IntAct, KEGG, Lit-BM-17, SIGNOR, SPIKE, SignaLink3, Wang; PMID 19789334, 27488634, 11003656, 11495919, 9743501, 25241761, 15258908, 15983381, 17145710, 21071413, 23331499]
5. MAP2K6 (Dual specificity mitogen-activated protein kinase kinase 6) acts on [this gene product] [HINT, HPRD, KEGG, Lit-BM-17, PhosphoPoint; PMID 11689443, 12820963, 15866172, 16142216, 17325029, 20213747, 22095282, 25098452, 25633196]
6. PIM1 (Serine/threonine-protein kinase pim-1) inhibits [this gene product] [HPRD, PhosphoSite, REACH, RLIMS-P, SIGNOR, Sparser, dbPTM, iPTMnet, phosphoELM; PMID 11154276, 12697749, 14500571, 16532036, 26912789, 30205811, 19749799, 25749412]
7. PPP3R1 (Calcineurin subunit B type 1) acts on [this gene product] [ACSN, HPRD; PMID 11796223, 14627704, 14741051, 15036616, 16648474, 17593948, 17662023]
8. TRAF6 (TNF receptor-associated factor 6) activates [this gene product] [ACSN, BioGRID, HINT, HPRD, InnateDB, SPIKE, Wang; PMID 15310755, 18292600, 9774977, 36645975, 10523862, 10921914, 17724081]
9. MAP3K6 (Mitogen-activated protein kinase kinase kinase 6) activates [this gene product] [HINT, HPRD, InnateDB, Lit-BM-17, REACH, SIGNOR, SPIKE, Wang, iPTMnet; PMID 11689443, 17210579, 25852190, 9875215, 19935702, 22286106]
10. AKT2 (RAC-beta serine/threonine-protein kinase) inhibits [this gene product] [HPRD, InnateDB, Kinexus, PhosphoPoint, PhosphoSite, REACH, RLIMS-P, SIGNOR, Sparser, Wang, iPTMnet, phosphoELM; PMID 12697749, 11154276, 14500571, 23603750, 27363949]
11. DAB2IP (Disabled homolog 2-interacting protein) activates [this gene product] [ACSN, DOMINO, HINT, HPRD, InnateDB, KEGG, SIGNOR, SPIKE, Wang; PMID 15310755, 18292600, 9774977, 12813029, 27858941]
12. AKT1 (RAC-alpha serine/threonine-protein kinase) inhibits [this gene product] [HPRD, HPRD-phos, InnateDB, Kinexus, PhosphoPoint, PhosphoSite, REACH, SIGNOR, Sparser, Wang, iPTMnet, phosphoELM; PMID 11154276, 14500571, 17184578, 30677014]
13. ERN1 (Serine/threonine-protein kinase/endoribonuclease IRE1) acts on [this gene product] [BioGRID, HPRD, Lit-BM-17, PhosphoPoint, REACH; PMID 12050113, 25241761, 25797626, 27009865]
14. PPP2R2B (Serine/threonine-protein phosphatase 2A 55 kDa regulatory subunit B beta isoform) acts on [this gene product] [ACSN, SIGNOR; PMID 10411906, 12813029, 18292600, 27858941]
15. YWHAQ (14-3-3 protein theta) inhibits [this gene product] [HINT, HPRD, InnateDB, Lit-BM-17, SPIKE, Wang; PMID 15023544, 17389591, 19880523, 17145710]
16. IGF1R (Insulin-like growth factor 1 receptor) acts on [this gene product] [ACSN, HPRD; PMID 11274345, 12556535, 12655147]
17. TRADD (Tumor necrosis factor receptor type 1-associated DEATH domain protein) activates [this gene product] [ACSN, Wang; PMID 15310755, 18292600, 9774977]
18. ARRB1 (Beta-arrestin-1) activates [this gene product] [Cui2007, Lit-BM-17, SPIKE, Wang; PMID 19306926, 19782076]
19. FAS (Tumor necrosis factor receptor superfamily member 6) activates [this gene product] [Lit-BM-17, SIGNOR, Wang; PMID 11495919, 25241761]
20. MAPK1 (Mitogen-activated protein kinase 1) activates [this gene product] [SignaLink3; PMID 16709866, 23331499]
21. PDK1 ([Pyruvate dehydrogenase (acetyl-transferring)] kinase isozyme 1, mitochondrial) acts on [this gene product] [HPRD, Kinexus, PhosphoSite, phosphoELM; PMID 11920685, 15755722]
22. PDPK1 (3-phosphoinositide-dependent protein kinase 1) acts on [this gene product] [PhosphoSite, iPTMnet, phosphoELM; PMID 11920685, 15755722]
23. PPP5C (Serine/threonine-protein phosphatase 5) inhibits [this gene product] [ACSN, DEPOD, HPRD, KEGG, SIGNOR, Wang; PMID 11689443, 17456047]
24. RB1 (Retinoblastoma-associated protein) inhibits [this gene product] [LMPID, NetPath, Wang; PMID 15210709, 21738216]
25. CDC25A (M-phase inducer phosphatase 1) inhibits [this gene product] [HPRD, Lit-BM-17, Wang; PMID 11416155]
26. CDC25C (M-phase inducer phosphatase 3) inhibits [this gene product] [SIGNOR; PMID 32518522]
27. CDKN1A (Cyclin-dependent kinase inhibitor 1) inhibits [this gene product] [HPRD, KEGG; PMID 12820963]
28. DUSP12 (Dual specificity protein phosphatase 12) inhibits [this gene product] [SIGNOR; PMID 33811209]
29. DYRK1A (Dual specificity tyrosine-phosphorylation-regulated kinase 1A) activates [this gene product] [SIGNOR; PMID 22110360]
30. E2F1 (Transcription factor E2F1) activates [this gene product] [SPIKE; PMID 16912047]
31. EIF2AK2 (Interferon-induced, double-stranded RNA-activated protein kinase) acts on [this gene product] [HPRD, PhosphoPoint; PMID 12473108]
32. GLRX (Glutaredoxin-1) inhibits [this gene product] [HPRD, SPIKE; PMID 12244106]
33. GSPT1 (Eukaryotic peptide chain release factor GTP-binding subunit ERF3A) activates [this gene product] [InnateDB, Wang; PMID 17700517]
34. HSPA2 (Heat shock-related 70 kDa protein 2) inhibits [this gene product] [SIGNOR; PMID 12391142]
35. IFNG (Interferon gamma) activates [this gene product] [Sparser, Wang; PMID 19287004]
36. JAK1 (Tyrosine-protein kinase JAK1) activates [this gene product] [InnateDB, PhosphoSite, REACH, Wang, iPTMnet; PMID 19287004]
37. JAK2 (Tyrosine-protein kinase JAK2) inhibits [this gene product] [InnateDB, PhosphoSite, REACH, RLIMS-P, SIGNOR, Sparser, iPTMnet; PMID 19287004]
38. LRRK2 (Leucine-rich repeat serine/threonine-protein kinase 2) activates [this gene product] [PhosphoSite, SIGNOR; PMID 28888991]
39. MAP3K2 (Mitogen-activated protein kinase kinase kinase 2) acts on [this gene product] [DOMINO, HPRD, PhosphoPoint, SPIKE; PMID 12912994]
40. MAP3K3 (Mitogen-activated protein kinase kinase kinase 3) acts on [this gene product] [DOMINO, HPRD, PhosphoPoint, SPIKE; PMID 12912994]
41. PGAM5 (Serine/threonine-protein phosphatase PGAM5, mitochondrial) activates [this gene product] [DEPOD, SIGNOR; PMID 19590015]
42. PPM1L (Protein phosphatase 1L) inhibits [this gene product] [DEPOD, SIGNOR; PMID 17456047]
43. PPP2CA+PPP2R1A+PPP2R2B complex activates [this gene product] [SIGNOR; PMID 27858941]
44. PPP3CA (Protein phosphatase 3 catalytic subunit alpha) acts on [this gene product] [Kinexus; PMID 10411906]
45. PTPN11 (Tyrosine-protein phosphatase non-receptor type 11) activates [this gene product] [InnateDB, SIGNOR; PMID 19287004]
46. RAF1 (RAF proto-oncogene serine/threonine-protein kinase) inhibits [this gene product] [HINT, HPRD, InnateDB, SIGNOR, Wang; PMID 11427728]
47. RPS6KA3 (Ribosomal protein S6 kinase alpha-3) inhibits [this gene product] [PhosphoSite, SIGNOR, iPTMnet; PMID 23608533]
48. SCO2 (Cytochrome c oxidase assembly factor SCO2) activates [this gene product] [SignaLink3; PMID 23319048]
49. SLK (STE20-like serine/threonine-protein kinase) activates [this gene product] [SIGNOR; PMID 16316999]
50. TNF (Tumor necrosis factor) activates [this gene product] [REACH, Wang; PMID 26134265]
51. Signalling regulators without a cited paper, each inhibits [this gene product]: AKT3 [KEGG, Wang]; CDK1, PPT1, SLC12A9 [KEGG]; GHRL, S100B [Wang]
52. Signalling regulators without a cited paper, each acts on [this gene product]: ATM [SPIKE]; MELK [iPTMnet]; PRKD1 [PhosphoSite, iPTMnet]
53. Signalling regulators without a cited paper, each activates (majority of sources) or inhibits [this gene product]: CASP8 [Cui2007, Wang]
54. Signalling regulators without a cited paper, each activates [this gene product]: CD40LG, CDC42, IRF2BPL, MAGI2, PDCD6IP, PRKACA, PTTG1, RAC1, SCYL1, SMIM40 [KEGG]; FGF2, IL10, IL10RA, IL10RB, MAP4K1, MAP4K5, TNFRSF1A, TNFRSF9, TNFSF9 [Wang]; GNA13 [Cui2007, Wang]
55. E2F1 (Transcription factor E2F1) induces transcription of [this gene product] [DoRothEA-A, ENCODE-proximal, HTRI, HTRIdb, PAZAR, Pavlidis2021, TFactS, TRRUST, DoRothEA confidence A; PMID 16476732, 16512785, 17287612, 19610065]
56. AR (Androgen receptor) regulates transcription of [this gene product] [HTRIdb; PMID 20610535]
57. E2F2 (Transcription factor E2F2) induces transcription of [this gene product] [DoRothEA-A, HTRI, HTRIdb, TFactS, TRRUST, DoRothEA confidence A; PMID 16512785]
58. E2F3 (Transcription factor E2F3) induces transcription of [this gene product] [ARACNe-GTEx, DoRothEA-A, HTRI, HTRIdb, TFactS, TRRUST, DoRothEA confidence A; PMID 16512785]
59. E2F4 (Transcription factor E2F4) induces transcription of [this gene product] [DoRothEA-A, HTRI, HTRIdb, PAZAR, TFactS, TRRUST, DoRothEA confidence A; PMID 16512785]
60. FOXP3 (Forkhead box protein P3) regulates transcription of [this gene product] [HTRIdb; PMID 20554955]
61. RB1 (Retinoblastoma-associated protein) induces transcription of [this gene product] [TRRUST; PMID 19610065]
62. hsa-miR-20;hsa-miR-20a targets the mRNA of [this gene product] [miRTarBase; PMID 23087182]
63. Small molecules without a cited paper, each acts on [this gene product]: 3657 [CancerDrugsDB]
64. Phosphorylation at Ser83 by AKT2 [HPRD, KEA, PhosphoSite, REACH, RLIMS-P, SIGNOR, Sparser, phosphoELM; PMID 11154276, 14500571, 12697749, 23603750, 27363949]; PIM1 [HPRD, PhosphoSite, REACH, RLIMS-P, SIGNOR, Sparser, dbPTM, phosphoELM; PMID 19749799, 25749412, 26912789, 11154276, 12697749]; AKT1 [HPRD, KEA, PhosphoSite, REACH, SIGNOR, Sparser, phosphoELM; PMID 11154276, 14500571, 17184578, 30677014]; RPS6KA3 [PhosphoSite, SIGNOR; PMID 23608533]; PDK1 [HPRD, PhosphoSite, phosphoELM]
65. Dephosphorylation at Tyr718 by PTPN11 [SIGNOR; PMID 19287004]
66. Phosphorylation at Tyr718 by JAK2 [PhosphoSite, REACH, RLIMS-P, SIGNOR, Sparser; PMID 19287004]; PTPN11 [SIGNOR; PMID 19287004]; JAK1 [PhosphoSite, REACH; PMID 19287004]
67. Phosphorylation at Thr813 by [this gene product] [KEA, PhosphoSite, RLIMS-P, SIGNOR; PMID 17937911]
68. Phosphorylation at Tyr814 by [this gene product] [KEA; PMID 18083107]
69. Phosphorylation at Thr825 by LRRK2 [PhosphoSite, SIGNOR; PMID 28888991]
70. Dephosphorylation at Thr838 by PGAM5 [SIGNOR; PMID 19590015]; PPP5C [SIGNOR; PMID 11689443]; PPM1L [SIGNOR; PMID 17456047]
71. Phosphorylation at Thr838 by [this gene product] [HPRD, KEA, PhosphoSite, RLIMS-P, SIGNOR, phosphoELM; PMID 11920685, 15755722, 17456047, 17937911, 19805025, 22654913, 25901786, 25982447, 27655673]; PDPK1 [KEA, phosphoELM; PMID 11920685, 15755722]; MAP3K6 [REACH, SIGNOR; PMID 17210579, 22286106]; PDK1 [HPRD, KEA, PhosphoSite, phosphoELM; PMID 11920685, 15755722]; PPP5C [SIGNOR; PMID 11689443]; PPM1L [SIGNOR; PMID 17456047]; LRRK2 [PhosphoSite]; PRKD1 [PhosphoSite]
72. Dephosphorylation at Thr842 by PPP5C [SIGNOR; PMID 11689443]
73. Phosphorylation at Thr842 by [this gene product] [HPRD, KEA, PhosphoSite, RLIMS-P, SIGNOR; PMID 11920685, 17937911]; PPP5C [SIGNOR; PMID 11689443]
74. Dephosphorylation at Ser966 by PPP2R2B [SIGNOR; PMID 27858941]; PPP2R1A [SIGNOR; PMID 27858941]; PPP2CA [SIGNOR; PMID 27858941]
75. Phosphorylation at Ser966 by [this gene product] [BEL-Large-Corpus, HPRD, KEA, PhosphoSite, phosphoELM; PMID 10411906]; PPP2R2B [SIGNOR; PMID 27858941]; PPP3CA [KEA; PMID 10411906]; PDPK1 [PhosphoSite]; PDK1 [HPRD, PhosphoSite, phosphoELM]
76. Phosphorylation at Ser1029 by [this gene product] [KEA; PMID 18669648]
77. Phosphorylation at Thr1109 by RPS6KA3 [PhosphoSite, SIGNOR; PMID 23608533]
78. Phosphorylation at Thr1326 by RPS6KA3 [PhosphoSite, SIGNOR; PMID 23608533]
79. Binding partners, no direction known: APP [InnateDB, Lit-BM-17, SPIKE; PMID 16049941, 25241761, 17145710]; CIB1 [DIP, HINT, IntAct, Lit-BM-17; PMID 19805025, 29644863]; CREBBP [SPIKE; PMID 20936779]; DMD [SPIKE; PMID 20936779]; EP300 [SPIKE; PMID 20936779]; SOCS1 [HINT, InnateDB; PMID 16407264, 19287004]; TNFRSF1B [SPIKE, Wang; PMID 12517920]; YWHAB [HINT, IntAct, Lit-BM-17; PMID 15023544, 21771788, 35271311]; YWHAG [HINT, InnateDB, IntAct; PMID 19935702, 33961781, 35271311]

Intercellular roles and location: extracellular, intracellular, receptor
SIGNOR pathways: P38 Signaling; TNF-alpha Signaling
NetPath pathways: Corticotropin-releasing hormone (CRH); Ghrelin; Tumor necrosis factor (TNF) alpha
SignaLink pathways: Receptor tyrosine kinase

Target: MAP3K5
Identifier: Q99683
Protein name: Mitogen-activated protein kinase kinase kinase 5